IL-37 inhibits hepatocellular carcinoma (HCC)
Research Progress on the Role and Mechanism of IL-37 in Liver Diseases. Baoyi Jiang, et al. Semin Liver Dis. 2023 Aug;43(3):NA. PMC10620037, F4

IL-37 inhibits hepatocellular carcinoma (HCC). IL-37 regulates the IL-6/JAK/STAT3 signaling pathway to inhibit the growth of HCC, downregulates the PI3K/AKT/mTOR signaling pathway to induce autophagy and apoptosis of HCC cells, and converts TGF-β signaling in HCC from the JNK/pSmad3L/c-Myc oncogenic signal to the pSmad3C/p21 tumor suppressor signal. IL-37 also recruits NK cells into tumor tissues to kill tumors. IL-37 recruits and activates DCs and induces CTLs for tumor killing. IL-37 promotes the polarization of M2 macrophages into M1 macrophages, inhibits the production of oncogenic factors, and regulates the growth of HCC cells.

Automatic matches of the figure's words to Homo sapiens gene names (unchecked): NDUFA13, RHEB, TSC2, MTOR
